Utilization of amino sugars

Organism: Bacillus subtilis 168
Source: SubtiWiki functional category

Genes and their functions:
- frlB (BSU_32610): metabolism of aminoacylated fructose
   product: fructoselysine-6-P-glycosidase
   modification: phosphorylated on Arg-48 [PMID 22517742]
   localization: membrane associated [PMID 18763711]
- frlD (BSU_32570): metabolism of sugar amines
   product: fructosamine kinase
- frlM (BSU_32580): uptake of sugar amines
   product: fructosevaline ABC transporter (permease)
   localization: cell membrane [PMID 10092453]
- frlN (BSU_32590): uptake of sugar amines
   product: fructosevaline ABC transporter (permease)
   localization: cell membrane [PMID 10092453]
- frlO (BSU_32600): uptake of sugar amines
   product: fructosevaline ABC transporter (binding protein)
   reaction: binding of fructosevaline [PMID 41165420]
   localization: membrane associated (via frlM-frlN) [PMID 10092453, 18763711]
- frlP (BSU_32550): uptake of sugar amines
   product: fructosevaline ABC transporter (ATP-binding protein)
   reaction: ATP hydrolysis [PMID 41165420]
   modification: phosphorylated on Ser-3 [PMID 20509597]
   localization: membrane associated (via frlM-frlN) [PMID 10092453, 18763711]
- frlR (BSU_32560): regulation of utilization of sugar amines
   product: transcriptional regulator (GntR family)
   effectors: fructosevaline or a derived metabolite act as molecular inducer [PMID 41165420]
- gamA (BSU_02360): glucosamine utilization
   product: glucosamine-6-phosphate deaminase
   reaction: α-D-glucosamine 6-phosphate + H2O => β-D-fructose 6-phosphate + NH4+ (according to UniProt)
   kinetics: K(M): 3.0 mM [PMID 14343123]
- gamP (BSU_02350): glucosamine uptake and phosphorylation
   product: glucosamine-specific PTS, EIICBA
   EC: 2.7.1.69
   reaction: protein EIIA Npi-phospho-L-histidine + protein EIIB => protein EIIA + protein EIIB Npi-phospho-L-histidine/cysteine (according to UniProt)
   localization: membrane [PMID 18763711]
- gamR (BSU_02370): regulation of glucosamine utilization
   product: transcriptional regulator (GntR family)
   effectors: glucosamine-6-phosphate acts as molecular inducer that prevents GamR from binding to its operator sites in the promoter regions of the gamA-gamP and gamR-ybgB operons [PMID 24673833]
- murP (BSU_01680): N-acetyl muramic acid uptake and phosphorylation
   product: N-acetyl muramic acid PTS permease, EIIBC component
   EC: 2.7.1.69
   reaction: transport and concomitant phosphorylation of N-acetyl muramic acid
- murQ (BSU_01700): cell wall turnover
   product: N-acetyl-muramic acid-6P etherase
   reaction: H2O + N-acetyl-D-muramate 6-phosphate => (R)-lactate + N-acetyl-D-glucosamine 6-phosphate (according to UniProt)
   modification: phosphorylation on Ser-2 [PMID 17218307]
- murR (BSU_01690): regulation of muramic acid utilization
   product: transcriptional repressor
- nagA (BSU_35010): N-acetylglucosamine utilization
   product: N-acetylglucosamine-6-phosphate deacetylase
   EC: 3.5.1.25
   reaction: H2O + N-acetyl-D-glucosamine 6-phosphate => acetate + D-glucosamine 6-phosphate (according to UniProt)
   kinetics: K(M): 1.4 mM [PMID 14343123]
- nagB (BSU_35020): N-acetylglucosamine utilization
   product: glucosamine-6-phosphate deaminase
   reaction: α-D-glucosamine 6-phosphate + H2O => β-D-fructose 6-phosphate + NH4+ (according to UniProt)
- nagP (BSU_07700): N-acetylglucosamine uptake and phosphorylation
   product: N-acetylglucosamine-specific PTS, EIICB
   EC: 2.7.1.69
   localization: cell membrane [PMID 18763711]
- nagR (BSU_35030): regulator of the nagA-nagB-nagR operon
   product: transcriptional regulator (GntR family)
   reaction: transcription repression of nagP and of the putative nagA-nagB-nagR operon in the absence of N-acetylglycosamine [PMID 24673833, 20047956, 21602348], weak repression of yflG [PMID 16207374]
   effectors: N-acetylglucosamine-6-phosphate and glucosamine-6-phosphate act as the molecular inducers [PMID 25564531, 21602348, 20047956]
   kinetics: K(D) for N-acetylglucosamine-6-phosphate: 1 mM [PMID 20047956]

Parent categories: Metabolism > Carbon metabolism > Utilization of specific carbon sources
